# Collagen type III trimer
Organism: Homo sapiens
Complex Portal accession: CPX-1714
Also called: Type III collagen
Assembly: Homotrimer

Occurs in most soft connective tissues. Bonded to type I collagen (CPX-1650) by covalent lysine-derived cross-links.

Properties: Triple-helices consisting of about 1000 amino acids per chain forming a coiled coil structure. Each polypeptide forms a left-handed helix in which every third residue, glycine, comes into the center of the superhelix. Propeptides (telopeptides) at both ends of the molecular precursor undergo highly complex fibrillogenesis.

Gene Ontology: collagen type III trimer (GO:0005586); extracellular matrix structural constituent (GO:0005201); collagen fibril organization (GO:0030199)

Components:
1. COL3A1 (Collagen alpha-1(III) chain, UniProt P02461), 3 copies

Reactome: R-HSA-2127436, R-HSA-2468091
PDB structures: 4ae2, 7wwr, 4ak3, 4gyx, 4aej, 7wws, 7xan
Evidence: physical interaction evidence used in manual assertion (ECO:0000353); wwpdb:3dmw
References: PMID 1916105, PMID 17876790